Type: protein
Organism: Homo sapiens

Curated causal relations that act on it:
SLBP (Histone RNA hairpin-binding protein) increases the expression of [this protein] by translation regulation.
  Evidence (PMID 19155325; Homo sapiens, U2-OS cell): Synthesis of mature histone mRNA requires only a single processing reaction: an endonucleolytic cleavage between a conserved stem-loop and a purine-rich downstream element to form the 3' end. The stem-loop binding protein (SLBP) is required for processing, and following processing, histone mRNA is transported to the cytoplasm, where SLBP participates in translation of the histone mRNA We used radiolabeled probes generated by PCR targeting the open reading frame (ORF) to detect histones H2A, H2B, H3, H4, and H1 and used 7SK snRNA as a loading control (Fig. 2A). The abundance of histone H2A, H2B, H3, and H4 mRNAs is reduced to 37% to 70% of control levels in the SLBP knockdown cells when compared to the C2 control.

MSL acetyltransferase (complex: MSL1, MSL3, KAT8, MSL2) down-regulates the activity of [this protein] by monoubiquitination at Lys35 (ANSTKAQkQKRRGCR).
  Evidence (PMID 21726816; Homo sapiens): MSL1/2 ubiquitylates histone H2B on K 34. Importantly, only mono-ubiquitylation of H2B by MSL1/2 was detected in cells (data not shown), suggesting that MSL1/2, like RNF20/RNF40, was mainly a mono-ubiquitylase under physiological conditions.the MOF-MSL complex functions to promote both H4 K16ac and H2B K34ub. H2B K34ub, in turn, promotes H2B K120ub, H3 K4me3 and K79me2 to facilitate transcription elongation.

Regulated entity: H2BW2
Identifier: P0C1H6
Protein name: Histone H2B type F-M